Automatic matches of the figure's words to Homo sapiens gene names (unchecked): MAEA

Caption: The mechanism of the optimized modification strategy to improve AP-3 and growth. The arrows represent flux rate of particular biological processes related with the biomass and AP-3 biosynthesis. The modification sites identified by OptRAM are labeled with triangle, and the red and blue ones mean overexpression or underexpression, respectively. Red and blue colored arrows represent up- or downregulation of the reactions in modified strain compared to the wild-type. AP-3: ansamitocin P-3; EMP: Embden Meyerhof Parnas pathway; UTP: uridine triphosphate; UDP: uridine diphosphate.
Paper: Genome-Scale Metabolic Model of Actinosynnema pretiosum ATCC 31280 and Its Application for Ansamitocin P-3 Production Improvement. Jian Li, et al. Genes (Basel). 2018 Jul;9(7):364. PMC6070911, F9
Pathway figure: The mechanism of the optimized modification strategy to improve AP-3 and growth
